Curated chemical-gene interactions, Comparative Toxicogenomics Database
Organism: organism not stated

The compound results in decreased susceptibility to protein:
- TNF (PMID 22023385)

Compound: 2-hydroxyethyl acrylate (MeSH C035957)
